Pathway figure: HIV - autophagy interaction in diverse cell types and its therapeutic potential
Paper: Autophagy in emerging and highly concerned severe zoonotic infectious diseases. Yubo Qi, et al. Front Immunol. 2026 Jan 27;17(NA). PMC12886447, F4
Automatic matches of the figure's words to Homo sapiens gene names (unchecked): BAG3, IRGM, ULK1, BECN1, BCL2, MTOR

Caption: HIV - autophagy interaction in diverse cell types and its therapeutic potential. HIV exhibits dual regulatory effects on autophagy: within neurogliocytes, it induces autophagy through Tat and Nef; in nerve cells, Tat impairs the fusion of autolysosomes, thereby triggering apoptosis; in T cells, it results in oxidative stress and subsequent cell death; in macrophages, autophagy is inhibited to facilitate viral replication; and in dendritic cells, the Env protein of HIV activates the m-TOR pathway, which in turn suppresses autophagy to enable efficient viral replication. Investigating this interaction holds promise as a potential therapeutic target for HIV infection
